Atomoxetine
KEGG drug group DG00970

Class
* Neuropsychiatric agent
* DG03085  Selective norepinephrine reuptake inhibitor (NRI)
* Metabolizing enzyme substrate
* DG01644  CYP2D6 substrate

Members
* D07473  Atomoxetine (USP/INN)
* D02574  Atomoxetine hydrochloride (JAN/USP)  <JP/US>

Comment
* ATC code: N06BA09
